A KEGG ortholog group

Reactions catalysed:
  FMN + H2O <=> Riboflavin + Orthophosphate (R00548)
  Thiamin monophosphate + H2O <=> Thiamine + Orthophosphate (R02135)

Pathways:
  Thiamine metabolism (map00730)
  Riboflavin metabolism (map00740)
  Metabolic pathways (map01100)
  Adherens junction (map04520)
  Chemical carcinogenesis - reactive oxygen species (map05208)

Functional classification:
  KEGG Orthology (KO) > Brite Hierarchies > Protein families: metabolism > Protein phosphatases and associated proteins
  Enzymes > 3. Hydrolases > 3.1  Acting on ester bonds > 3.1.3  Phosphoric-monoester hydrolases > 3.1.3.2  acid phosphatase
  Enzymes > 3. Hydrolases > 3.1  Acting on ester bonds > 3.1.3  Phosphoric-monoester hydrolases > 3.1.3.48  protein-tyrosine-phosphatase
  Protein phosphatases and associated proteins > Protein tyrosine phosphatases (PTPs) > Class II PTPs > Low molecular weight PTPs (LMWPTPs)

The ortholog described above: low molecular weight phosphotyrosine protein phosphatase
KEGG ortholog K14394
Symbol: ACP1
EC: 3.1.3.2, 3.1.3.48

Genes in model organisms:
  Homo sapiens (human): ACP1
  Mus musculus (house mouse): Acp1
  Drosophila melanogaster (fruit fly): Argp, Dmel_CG33747, primo-1
  Caenorhabditis elegans (nematode): Y94H6A.7
  Saccharomyces cerevisiae (budding yeast): LTP1
  Rattus norvegicus (rat): 102549052, Acp1, Acp1l1, Acp1l2
  Danio rerio (zebrafish): acp1
  Schizosaccharomyces pombe (fission yeast): stp1

Cross-references:
  GO: 0003993 0004726

References:
  Wo YY et al. Sequencing, cloning, and expression of human red cell-type acid phosphatase, a cytoplasmic phosphotyrosyl protein phosphatase. J Biol Chem 267:10856-65 (1992) PMID:1587862
  Raugei G et al. Low molecular weight protein tyrosine phosphatases: small, but smart. Cell Mol Life Sci 59:941-9 (2002) doi:10.1007/s00018-002-8481-z
